MNXR205921: reaction in the MetaNetX namespace

Reaction: 1-tetradecanoyl-sn-glycero-3-phosphoethanolamine + cholesterol ester = cholesterol + 1,2-distearoylphosphatidylethanolamine
Not balanced or not checked.
Compounds:
- 1-tetradecanoyl-sn-glycero-3-phosphoethanolamine (MNXM1369092; chebi:84299), C19H40NO7P, charge 0, SMILES CCCCCCCCCCCCCC(=O)OC[C@@H](O)COP(=O)([O-])OCC[NH3+]
- cholesterol ester (MNXM1564118; vmhM:xolest2_hs), C28H45O2*, charge 0, SMILES [*]C(=O)O[C@H]1CC[C@@]2(C)C(=CC[C@H]3[C@@H]4CC[C@H]([C@H](C)CCCC(C)C)[C@@]4(C)CC[C@@H]32)C1
- cholesterol (MNXM726122; chebi:16113), C27H46O, charge 0, SMILES CC(C)CCC[C@@H](C)[C@H]1CC[C@H]2[C@@H]3CC=C4C[C@@H](O)CC[C@]4(C)[C@H]3CC[C@]12C
- 1,2-distearoylphosphatidylethanolamine (MNXM733922; chebi:47764), C41H82NO8P, charge 0, SMILES CCCCCCCCCCCCCCCCCC(=O)OCC(COP(=O)(O)OCCN)OC(=O)CCCCCCCCCCCCCCCCC

The same reaction in each source database:
- VMH LCAT45e: cholesterol + phosphatidylethanolamine => cholesterol ester + 1-Myristoylglycerophosphoethanolamine (C14:0 Pe)
